EC 3.2.1.82: exo-poly-alpha-galacturonosidase (BRENDA)
Reaction: hydrolysis of pectic acid from the non-reducing end, releasing digalacturonate
Class: Hydrolases > Glycosylases > Glycosidases, i.e. enzymes that hydrolyse O- and S-glycosyl compounds
Synonyms: Exo-PG, exo-PHase, exo-polygalacturonase, exopolygalacturanosidase, exopolygalacturonase, exopolygalacturonosidase, PGase I, PGI, PGII, polygalacturonase, polygalacturonate hydrolase, YeGH2
KEGG pathways: Pentose and glucuronate interconversions
MetaCyc pathways: pectin degradation I

Protein in Aspergillus niger: studied in [Fahmy 2008]
Substrates and products in Aspergillus niger: pectin + H2O -> ? (PGI activity on pectin decreases with an increase in degree of esterification. For pectins with different degrees of methylation, the extent of hydrolysis of PGI is increased with increasing of methoxyl content) [Fahmy 2008]; polygalacturonic acid + H2O -> ? (PGI) [Fahmy 2008]
Inhibitors (-) in Aspergillus niger: CaCl2 (at 1 mM causes 21% inhibition of PGI, at 5 mM causes 35% inhibition of PGI) [Fahmy 2008]; CoCl2 (at 1 mM causes 19% inhibition of PGI, at 5 mM causes 45% inhibition of PGI) [Fahmy 2008]; CuSO4 (at 1 mM causes 27% inhibition of PGI, at 5 mM causes 48% inhibition of PGI) [Fahmy 2008]; HgCl2 (at 1 mM causes 17% inhibition of PGI, at 5 mM causes 48% inhibition of PGI) [Fahmy 2008]; MgCl2 (at 1 mM causes 8% inhibition of PGI, at 5 mM causes 22% inhibition of PGI) [Fahmy 2008]; MnCl2 (at 1 mM causes 57% inhibition of PGI, at 5 mM causes complete inhibition of PGI) [Fahmy 2008]; NiCl2 (at 1 mM causes 10% inhibition of PGI, at 5 mM causes 37% inhibition of PGI) [Fahmy 2008]
kcat in Aspergillus niger: 53.4 s-1 for Pectin (PGI, 8.9% degree of methylation of pectin) [Fahmy 2008]; 85.4 s-1 for polygalacturonic acid (PGI) [Fahmy 2008]; 122.8 s-1 for Pectin (PGI, 7.8% degree of methylation of pectin) [Fahmy 2008]; 132.7 s-1 for Pectin (PGI, 26% degree of esterification of pectin) [Fahmy 2008]; 133.5 s-1 for Pectin (PGI, 6% degree of methylation of pectin) [Fahmy 2008]; 160.2 s-1 for Pectin (PGI, 12% degree of methylation of pectin) [Fahmy 2008]
Specific activity in Aspergillus niger: 34.7 µmol/min/mg (cell-free broth of PGI) [Fahmy 2008]; 186.6 µmol/min/mg (PGI and PGII) [Fahmy 2008]; 418.6 µmol/min/mg (12fold purified PGI) [Fahmy 2008]
Subunits in Aspergillus niger: monomer (1 * 32000, SDS-PAGE, PGI) [Fahmy 2008]
Molecular weight in Aspergillus niger: 32000 Da (gel filtration of PGI) [Fahmy 2008]
pH optimum in Aspergillus niger: 5 (PGI in sodium acetate buffer) [Fahmy 2008]
pH range in Aspergillus niger: 3.5-8 (PGI) [Fahmy 2008]
Temperature optimum in Aspergillus niger: 40 °C [Fahmy 2008]
Temperature range in Aspergillus niger: 20-80 °C (PGI) [Fahmy 2008]
pI in Aspergillus niger: 7.6 (isoelectic focusing of PGI) [Fahmy 2008]
Thermal stability in Aspergillus niger: 30 °C (PGI is stable up to 30°C) [Fahmy 2008]
Storage in Aspergillus niger: 4°C, PGI in liquid form, 2 weeks [Fahmy 2008]; 4°C, PGI in powder form, 9 months [Fahmy 2008]
Purification in Aspergillus niger: PGI and PGII purified by gel filtration, PGI 12fold purified to homogeneity [Fahmy 2008]
Application in Aspergillus niger: food industry (properties of PGI may be suitable for food processing) [Fahmy 2008]
Names used in Aspergillus niger: exopolygalacturonase [Fahmy 2008]; PGI [Fahmy 2008]; PGII [Fahmy 2008]; polygalacturonase [Fahmy 2008]

Protein in Trametes sanguinea: grown on citrus fruit pectin [Quiroga 2009]
Natural substrates and products in Trametes sanguinea: citric pectin + H2O -> ? (PGase I is an exocellular enzyme releasing galacturonic acid as its principal hydrolysis product, it hydrolyzes digalacturonate, and it shows a higher affinity towards poly(1,4-alpha-D-galactosiduronate) than citric pectin) [Quiroga 2009]; poly(1,4-alpha-D-galactosiduronate) + H2O -> ? (i.e. PGA, PGase I is an exocellular enzyme releasing galacturonic acid as its principal hydrolysis product, it hydrolyzes digalacturonate, and it shows a higher affinity towards PGA than citric pectin) [Quiroga 2009]
Substrates and products in Trametes sanguinea: reaction product determination and analysis, overview [Quiroga 2009]
KM in Trametes sanguinea: 0.55 mM for citric pectin (pH 6.8, 37°C) [Quiroga 2009]; 0.55 mM for poly(1,4-alpha-D-galactosiduronate) (pH 6.8, 37°C) [Quiroga 2009]
Specific activity in Trametes sanguinea: 500 µmol/min/mg (purified native enzyme) [Quiroga 2009]
Source tissue in Trametes sanguinea: mycelium [Quiroga 2009]
Post-translational modification in Trametes sanguinea: glycoprotein (PGase I is an N-glycosidated monomer) [Quiroga 2009]
Subunits in Trametes sanguinea: monomer (1 * 42000, SDS-PAGE) [Quiroga 2009]
Molecular weight in Trametes sanguinea: 42000 Da (1 * 42000, SDS-PAGE) [Quiroga 2009]
pH optimum in Trametes sanguinea: 4.8 [Quiroga 2009]
pH range in Trametes sanguinea: 3-8 (activity range, profile, overview) [Quiroga 2009]
Temperature optimum in Trametes sanguinea: 50-60 °C [Quiroga 2009]
Temperature range in Trametes sanguinea: 20-80 °C (activity range) [Quiroga 2009]
pH stability in Trametes sanguinea: 3.8-8 (purified native enzyme, stable) [Quiroga 2009]
Thermal stability in Trametes sanguinea: 60 °C (purified native enzyme, stable up to) [Quiroga 2009]; 70 °C (purified native enzyme, loss of 57% activity after 30 min, pH 4.8) [Quiroga 2009]; 80 °C (purified native enzyme, loss of 90% activity after 30 min, pH 4.8) [Quiroga 2009]
Purification in Trametes sanguinea: native enzyme 200fold by ammonium sulfate fractionation, dialysis, and gel filtration [Quiroga 2009]
Names used in Trametes sanguinea: exo-polygalacturonase [Quiroga 2009]; PGase I [Quiroga 2009]

Protein in Thermoanaerobacterium thermosaccharolyticum: protein complex with polygalacturonate hydrolase activity [Van Rijssel 1993]
Natural substrates and products in Thermoanaerobacterium thermosaccharolyticum: pectin + H2O -> digalacturonate [Van Rijssel 1993]
Substrates and products in Thermoanaerobacterium thermosaccharolyticum: alpha-D-galactopyranuronosyl-(1->4)-alpha-D-galactopyranuronosyl-(1->4)-alpha-D-galactopyranuronosyl-(1->4)-alpha-D-galactopyranuronosyl-(1->4)-alpha-D-galactopyranuronic acid + H2O -> ? [Van Rijssel 1993]; hexagalacturonate + H2O -> ? [Van Rijssel 1993]; pectate + H2O -> digalacturonate [Van Rijssel 1993]; polygalacturonate + H2O -> digalacturonate [Van Rijssel 1993]; tetragalacturonate + H2O -> ? [Van Rijssel 1993]
KM in Thermoanaerobacterium thermosaccharolyticum: 0.02 mM for Pectin [Van Rijssel 1993]; 0.08 mM for pectate [Van Rijssel 1993]; 3.1 mM for tetragalacturonate [Van Rijssel 1993]; 3.1 mM for alpha-D-galactopyranuronosyl-(1->4)-alpha-D-galactopyranuronosyl-(1->4)-alpha-D-galactopyranuronosyl-(1->4)-alpha-D-galactopyranuronosyl-(1->4)-alpha-D-galactopyranuronic acid [Van Rijssel 1993]; 4.1 mM for hexagalacturonate [Van Rijssel 1993]
Localisation in Thermoanaerobacterium thermosaccharolyticum: extracellular [Van Rijssel 1993]
pH optimum in Thermoanaerobacterium thermosaccharolyticum: 5 (pectate) [Van Rijssel 1993]
pH range in Thermoanaerobacterium thermosaccharolyticum: 2.5-7 (pectate) [Van Rijssel 1993]
Temperature optimum in Thermoanaerobacterium thermosaccharolyticum: 70 °C (pectate) [Van Rijssel 1993]
Temperature range in Thermoanaerobacterium thermosaccharolyticum: 40-70 °C (activity decreases rapidly at higher temperatures) [Van Rijssel 1993]
Thermal stability in Thermoanaerobacterium thermosaccharolyticum: 70 °C (stable for more than 1 h) [Van Rijssel 1993]
Purification in Thermoanaerobacterium thermosaccharolyticum: partial [Van Rijssel 1993]

Protein in Bacillus sp. (in: Bacteria): peh358 (Q8RR74) [Sawada 2001]
Substrates and products in Bacillus sp. (in: Bacteria): the enzyme is unable to degrade citrus pectins with degrees of esterification of 63% and 93% [Sawada 2001]; oligogalacturonate + H2O -> digalacturonate [Sawada 2001]; polygalacturonate + H2O -> digalacturonate [Sawada 2001]
Metals and ions in Bacillus sp. (in: Bacteria): Ca2+ (0.4 mM Ca2+ shifts the optimal temperature from 50°C to 55°C, the activity is 1.2fold higher than the maximal activity without Ca2+ at 50°C) [Sawada 2001]
Specific activity in Bacillus sp. (in: Bacteria): 33.1 µmol/min/mg [Sawada 2001]
Source tissue in Bacillus sp. (in: Bacteria): culture medium [Sawada 2001]
Subunits in Bacillus sp. (in: Bacteria): x * 105000, SDS-PAGE [Sawada 2001]
Molecular weight in Bacillus sp. (in: Bacteria): 105000 Da (x * 105000, SDS-PAGE) [Sawada 2001]
pH optimum in Bacillus sp. (in: Bacteria): 8 [Sawada 2001]
pH range in Bacillus sp. (in: Bacteria): 7-10 (pH 7.0: about 55% of maximal activity, pH 10.0: about 35% of maximal activity) [Sawada 2001]
Temperature optimum in Bacillus sp. (in: Bacteria): 55 °C (Tris-HCl buffer in presence of Ca2+) [Sawada 2001]
Temperature range in Bacillus sp. (in: Bacteria): 30-65 °C (30°C: about 30% of maximal activity, 65°C: about 30% of maximal activity) [Sawada 2001]
pI in Bacillus sp. (in: Bacteria): 5 (isoelectrofocusing, pH-gradient 3.5-9.5) [Sawada 2001]
Thermal stability in Bacillus sp. (in: Bacteria): 50 °C (pH 7.0, 15 min, stable up to) [Sawada 2001]; 60 °C (pH 7.0, 15 min, about 5% loss of activity) [Sawada 2001]; 65 °C (pH 7.0, 15 min, about 90% loss of activity) [Sawada 2001]
Names used in Bacillus sp. (in: Bacteria): exo-PHase [Sawada 2001]; exopolygalacturonase [Sawada 2001]

Protein in Dickeya chrysanthemi: studied in [Ried 1985, Collmer 1982, Hang He 1990]
Natural substrates and products in Dickeya chrysanthemi: pectin + H2O -> digalacturonate [Ried 1985, Collmer 1982, Hang He 1990]
Substrates and products in Dickeya chrysanthemi: D-galacturonan + H2O -> digalacturonate [Ried 1985, Collmer 1982]; polygalacturonate + H2O -> digalacturonate [Ried 1985, Collmer 1982, Hang He 1990]
KM in Dickeya chrysanthemi: 0.05 mM for D-galacturonan [Collmer 1982]
Localisation in Dickeya chrysanthemi: extracellular [Ried 1985, Collmer 1982, Hang He 1990]
Molecular weight in Dickeya chrysanthemi: 68000 Da (activity-stained SDS-PAGE) [Ried 1985]; 43000 Da (gel filtration) [Collmer 1982]; 58000-65000 Da (sedimentation equilibrium) [Collmer 1982]; 67000 Da (SDS-PAGE of purified protein) [Collmer 1982]
pH optimum in Dickeya chrysanthemi: 6 (D-galacturonan) [Collmer 1982]
pH range in Dickeya chrysanthemi: 3-9 (D-galacturonan) [Collmer 1982]
Cloning in Dickeya chrysanthemi: expression in Escherichia coli [Hang He 1990]

Protein in Selenomonas ruminantium: studied in [Heinrichova 1989]
Natural substrates and products in Selenomonas ruminantium: pectin + H2O -> digalacturonate [Heinrichova 1989]
Substrates and products in Selenomonas ruminantium: nonagalacturonate + H2O -> ? [Heinrichova 1989]; pectate + H2O -> digalacturonate [Heinrichova 1989]; polygalacturonate + H2O -> digalacturonate (tri-, tetra-, nonagalacturonate) [Heinrichova 1989]; trigalacturonate + H2O -> ? [Heinrichova 1989]
KM in Selenomonas ruminantium: 1002 mM for nonagalacturonate [Heinrichova 1989]; 1159 mM for trigalacturonate [Heinrichova 1989]
pH optimum in Selenomonas ruminantium: 6.6 (tetragalacturonate) [Heinrichova 1989]; 7 (pectate) [Heinrichova 1989]
Temperature optimum in Selenomonas ruminantium: 40 °C (pectate) [Heinrichova 1989]

Protein in Ralstonia solanacearum: studied in [Huang 1997]
Natural substrates and products in Ralstonia solanacearum: pectin + H2O -> digalacturonate [Huang 1997]
Substrates and products in Ralstonia solanacearum: polygalacturonate + H2O -> digalacturonate [Huang 1997]
Localisation in Ralstonia solanacearum: extracellular [Huang 1997]
Molecular weight in Ralstonia solanacearum: 74200 Da (predicted by DNA sequencing) [Huang 1997]; 79000 Da (SDS-PAGE of recombinant protein) [Huang 1997]
Cloning in Ralstonia solanacearum: expression in Escherichia coli [Huang 1997]

Protein in Yersinia enterocolitica: studied in [Abbott 2007]
Crystal structure in Yersinia enterocolitica: structure of an in a native form (solved to 2.19 A resolution) and a digalacturonic acid product complex (solved to 2.10 A resolution). The enzyme is crystallized in space group P2(1) by the hanging-drop, vapor-diffusion method at 18°C in 20% (w/v) PEG 4000, 0.1 M nickel sulfate, 0.1 M sodium acetate, pH 4.2 [Abbott 2007]
Cloning in Yersinia enterocolitica: the YeGH28 construct is then transformed into BL21 DE3 star cells [Abbott 2007]
Names used in Yersinia enterocolitica: exopolygalacturonase [Abbott 2007]; YeGH2 [Abbott 2007]

Protein in Pseudomonas sp.: studied in [Hatanaka 1974]
Natural substrates and products in Pseudomonas sp.: pectin + H2O -> digalacturonate [Hatanaka 1974]
Substrates and products in Pseudomonas sp.: polygalacturonate + H2O -> digalacturonate [Hatanaka 1974]
Localisation in Pseudomonas sp.: extracellular [Hatanaka 1974]

Protein in Aspergillus niger ATCC 9029: studied in [Fahmy 2008]
Substrates and products in Aspergillus niger ATCC 9029: pectin + H2O -> ? (PGI activity on pectin decreases with an increase in degree of esterification. For pectins with different degrees of methylation, the extent of hydrolysis of PGI is increased with increasing of methoxyl content) [Fahmy 2008]; polygalacturonic acid + H2O -> ? (PGI) [Fahmy 2008]

References:
[Heinrichova 1989] Heinrichova, K.; Wojciechowicz, M.; Ziolecki, A. The pectinolytic enzyme of Selenomonas ruminantium (1989), J. Appl. Bacteriol., 66, 169-174.
[Ried 1985] Ried, J.L.; Collmer, A. Activity stain for rapid characterization of pectic enzymes in isoelectric focusing and sodium dodecyl sulfate-polyacrylamide gels (1985), Appl. Environ. Microbiol., 50, 615-622.
[Collmer 1982] Collmer, A.; Whalen, C.H.; Beer, S.V.; Bateman, D.F. An exo-poly-alpha-D-galacturonosidase implicated in the regulation of extracellular pectate lyase production in Erwinia chrysanthemi (1982), J. Bacteriol., 149, 626-634.
[Hatanaka 1974] Hatanaka, C.; Imamura, T. Production of an exopolygalacturonase liberating digalacturonic acid by a Pseudomonas (1974), Agric. Biol. Chem., 38, 2267-226.
[Hang He 1990] Hang He, S.; Collmer, A. Molecular cloning, nucleotide sequence, and marker exchange mutagenesis of the exo-poly-a-D-galacturonosidase-encoding pehX gene of Erwinia chrysanthemi EC16 (1990), J. Bacteriol., 172, 4988-4995.
[Van Rijssel 1993] Van Rijssel, M.; Gerwig, G.J.; Hansen, T.A. Isolation and characterisation of an extracellular glycosylated protein complex from Clostridium thermosacchalyticum with pectin methylesterase and polygalacturonate hydrolase activity (1993), Appl. Environ. Microbiol., 59, 828-836.
[Huang 1997] Huang, Q.; Allen, C. An exo-poly-alpha-D-galacturonosidase, pehB, is required for wild-type virulence of Ralstonia solanacearum (1997), J. Bacteriol., 179, 7369-7378.
[Sawada 2001] Sawada, K.; Suzumatsu, A.; Kobayashi, T.; Ito, S. Molecular cloning and sequencing of the gene encoding an exopolygalacturonase of a Bacillus isolate and properties of its recombinant enzyme (2001), Biochim. Biophys. Acta, 1568, 162-170.
[Abbott 2007] Abbott, D.W.; Boraston, A.B. The structural basis for exopolygalacturonase activity in a family 28 glycoside hydrolase (2007), J. Mol. Biol., 368, 1215-1222.
[Fahmy 2008] Fahmy, A.S.; El-Beih, F.M.; Mohamed, S.A.; Abdel-Gany, S.S.; Abd-Elbaky, E.A. Characterization of an exopolygalacturonase from Aspergillus niger (2008), Appl. Biochem. Biotechnol., 149, 205-217.
[Quiroga 2009] Quiroga, E.N.; Sgariglia, M.A.; Molina, C.F.; Sampietro, D.A.; Soberon, J.R.; Vattuone, M.A. Purification and characterization of an exo-polygalacturonase from Pycnoporus sanguineus (2009), Mycol. Res., 113, 1404-1410.